Organism: Photobacterium profundum SS9
Source: RegPrecise 3
Regulator type: RNA regulatory element
Size: 2 genes in 2 operons
Method: comparative genomics reconstruction; positions are relative to the first gene's start codon

Regulated operons:
- ykoY. Element: TGCCCCTGTTTGGGG... at -228 (score 54.5). Genes: ykoY (PBPRA2002): Integral membrane protein TerC.
- COG2119. Element: CCGTTTCCTTTGGGG... at -202 (score 71.8). Genes: COG2119 (PBPRA0058): hypothetical protein.

Regulon: yybP-ykoY regulon
Regulator family: RF00080
Regulog: yybP-ykoY - Vibrionales
